# Carbadox (USAN)
KEGG drug D03382
Also called: Mecadox (TN)

Properties
* Formula: C11H10N4O4
* Exact mass: 262.0702
* Mol weight: 262.22

Efficacy
* Antibacterial

Cross-references
* CAS: 6804-07-5
* PubChem: 47205832
* NIKKAJI: J8.838B
